Caption: Integrins can paradoxically initiate pro-survival as well as pro-apoptotic signals. Which pathway is more active depends on the ligation status of the surface integrins expressed by a given cell. In a cell in which most of the integrins are ligated, a pro-survival pathway is initiated through increased nuclear factor-κB (NF-κB) or PI3K–AKT activity, decreased p53 activation and increased expression of the pro-survival molecules BCL-2 and FLIP (also known as CFLAR). Cooperative signalling between growth factor receptors and integrins also differentially activates Raf leading to distinct mechanisms of cell survival. Signalling through integrin αvβ3 and the fibroblast growth factor receptor promotes phosphorylation of Ser338 and Ser339 of Raf, protecting cells from the intrinsic pathway of apoptosis, and integrin αvβ5 and vascular endothelial growth factor receptor 2 phosphorylate Tyr340 and Tyr341 of Raf, preventing apoptosis through the extrinsic pathway. In adherent cells in which many of the integrins are unligated, the unligated integrins initiate cleavage of caspase 8, triggering apoptosis through integrin-mediated death (IMD). On complete loss of adhesion, cell death is initiated through a process termed anoikis. Apoptosis induced by anoikis may proceed through either the intrinsic or extrinsic pathways. ECM, extracellular matrix; RTK, receptor tyrosine kinase.
Paper: Integrins in cancer: biological implications and therapeutic opportunities. Jay S. Desgrosellier, et al. Nat Rev Cancer. ;10(1):9-22. PMC4383089, F1
Pathway figure: Integrins in cancer: biological implications and therapeutic opportunities
